a pyrimidine nucleobase (cpd39802) in ModelSEED biochemistry

formula C4H2N2R4, charge 1; SMILES *C1=[NH+]C(=*)NC(*)=C1*

Synonyms: pyrimidine bases; pyrimidine nucleobase; pyrimidine nucleobases

ChEBI 26432

Formed in:
- H2O + a pyrimidine ribonucleoside 5'-phosphate <=> ribose-5-phosphate + a pyrimidine nucleobase (rxn48834)
- H2O + a pyrimidine ribonucleoside <=> D-Ribose + a pyrimidine nucleobase (rxn54166)
- H2O + a pyrimidine 2'-deoxyribonucleoside 5'-phosphate <=> deoxyribose-5-phosphate + a pyrimidine nucleobase (rxn54360)